hsa-miR-6504-5p
Homo sapiens, miRTarBase

Content: experimentally tested microRNA to target interactions; genes are those of the organism named

Weak evidence from HITS-CLIP, PMID 19536157 (9):
- PDE1B (phosphodiesterase 1B)
- ZNF24 (zinc finger protein 24)
- ZNF598 (zinc finger protein 598, E3 ubiquitin ligase)
- RRM2 (ribonucleotide reductase regulatory subunit M2)
- BACE2 (beta-secretase 2)
- ZNF85 (zinc finger protein 85)
- NLRC5 (NLR family CARD domain containing 5)
- TMEM184A (transmembrane protein 184A)
- PPP1R26 (protein phosphatase 1 regulatory subunit 26)

Weak evidence from HITS-CLIP, PMID 21572407 (2):
- ORAI2 (ORAI calcium release-activated calcium modulator 2)
- RRP7A (ribosomal RNA processing 7 homolog A)

Weak evidence from HITS-CLIP, PMID 23313552 (9):
ARSK, SERPINH1, ADAM17, HNRNPA1, HNRNPA1L2, ZNF33A, B4GALT1, NAA40, ALDH6A1

Weak evidence from HITS-CLIP, PMID 23824327 (19):
- ARHGEF39 (Rho guanine nucleotide exchange factor 39)
- C10orf67 (chromosome 10 open reading frame 67)
- DNPEP (aspartyl aminopeptidase)
- FBXL16 (F-box and leucine rich repeat protein 16)
- FBXL2 (F-box and leucine rich repeat protein 2)
- FBXO31 (F-box protein 31)
- IBA57 (iron-sulfur cluster assembly factor IBA57)
- INMT (indolethylamine N-methyltransferase)
- MAGEB4 (MAGE family member B4)
- PACS2 (phosphofurin acidic cluster sorting protein 2)
- PIWIL1 (piwi like RNA-mediated gene silencing 1)
- PLIN3 (perilipin 3)
- PPP1R3D (protein phosphatase 1 regulatory subunit 3D)
- SERPINC1 (serpin family C member 1)
- SRRM4 (serine/arginine repetitive matrix 4)
- TRMT10B (tRNA methyltransferase 10B)
- ZNF419 (zinc finger protein 419)
- ZNF429 (zinc finger protein 429)
- ZNF610 (zinc finger protein 610)

Weak evidence from HITS-CLIP, PMID 27418678 (3):
CERS4 GARIN1A OSTM1

Weak evidence from PAR-CLIP, PMID 20371350 (1):
CLSPN

Weak evidence from PAR-CLIP, PMID 21572407 (2):
- CRAMP1 (cramped chromatin regulator 1)
- RNF2 (ring finger protein 2)

Weak evidence from PAR-CLIP, PMID 22012620 (5):
NAT10, NONO, SIX4, SLC1A7, ZNF468

Weak evidence from PAR-CLIP, PMID 22100165 (1):
- FNBP1 (formin binding protein 1)

Weak evidence from PAR-CLIP, PMID 23446348 (11):
ZNF277, TMEM59, NTMT1, MRPL17, NDUFV3, DNAJB9, LSM11, TRAM2, NWD1, SLC35F6, TCF23

Weak evidence from PAR-CLIP, PMID 23592263 (2):
AAR2, PODXL

Weak evidence from PAR-CLIP, PMID 24398324 (3):
- MAPK8IP3 (mitogen-activated protein kinase 8 interacting protein 3)
- SLC2A1 (solute carrier family 2 member 1)
- TXNIP (thioredoxin interacting protein)

Weak evidence from PAR-CLIP, PMID 26701625 (11):
- SDHAF2 (succinate dehydrogenase complex assembly factor 2)
- SH3BGRL3 (SH3 domain binding glutamate rich protein like 3)
- CENPO (centromere protein O)
- NFIX (nuclear factor I X)
- PABPN1 (poly(A) binding protein nuclear 1)
- SEPHS1 (selenophosphate synthetase 1)
- ARHGDIA (Rho GDP dissociation inhibitor alpha)
- ATG2A (autophagy related 2A)
- RMND5A (required for meiotic nuclear division 5 homolog A)
- CAPN15 (calpain 15)
- CBX8 (chromobox 8)

Weak evidence from PAR-CLIP, PMID 27292025 (2):
NAA10, NEURL1
